Mechanism underlying the effects of BCA on the treatment of Perthes disease
Biochanin A inhibits endothelial dysfunction induced by IL‑6‑stimulated endothelial microparticles in Perthes disease via the NFκB pathway. Jianhong Liu, et al. Exp Ther Med. 2024 Apr;27(4). PMC10928846, F5

Mechanism underlying the effects of BCA on the treatment of Perthes disease. BCA inhibits endothelial dysfunction induced by IL-6-EMPs via the NFκB pathway, and may therefore be considered a potential drug for the treatment of Perthes disease. Created with BioRender.com. BCA, biochanin A; EMPs, endothelial microparticles; ICAM, intercellular cell adhesion molecule; p, phosphorylated

Possible Homo sapiens genes, matched automatically to the figure's text: IL6, BLNK, RELA, SYT1, GORASP1, WNK1, ICAM1, ICAM2, ICAM3, ICAM4, ICAM5
